Organism: Homo sapiens

Complexes listed under this subunit:
1. [this subunit], IFT57 [KEGG-MEDICUS]
2. [this subunit] x4 [PDB; PDB:2qa7, PDB:3i00]

Subunit: HIP1